One subsystem of Human-GEM, a genome-scale metabolic model of Homo sapiens: 120 reactions and 104 genes.

1. unspecific monooxygenase (arachidonate to 7-HETE), EC 1.14.14.1
   arachidonate + H+ + NADPH + O2 -> 7-HETE + H2O + NADP+  (cytosol)
   Genes: CYP3A43 or CYP2D6 or CYP3A5 or CYP2C18 or CYP2E1 or CYP2J2 or CYP1B1 or CYP2C9 or CYP2C8 or CYP1A1 or CYP1A2 or CYP4B1 or CYP2U1 or CYP3A4 or CYP3A7 or CYP2C19 or CYP2S1 or CYP4F11 or CYP4Z1 or CYP4F12 or CYP4F8 or CYP2B6 or CYP2F1 or CYP2A13 or CYP2A7 or CYP2A6

2. unspecific monooxygenase (arachidonate to 8-HETE), EC 1.14.14.1
   arachidonate + H+ + NADPH + O2 -> 8-HETE + H2O + NADP+  (cytosol)
   Genes: CYP3A43 or CYP2D6 or CYP3A5 or CYP2C18 or CYP2E1 or CYP2J2 or CYP1B1 or CYP2C9 or CYP2C8 or CYP1A1 or CYP1A2 or CYP4B1 or CYP2U1 or CYP3A4 or CYP3A7 or CYP2C19 or CYP2S1 or CYP4F11 or CYP4Z1 or CYP4F12 or CYP4F8 or CYP2F1 or CYP2A13 or CYP2A7 or CYP2A6

3. unspecific monooxygenase (arachidonate to 9-HETE), EC 1.14.14.1
   arachidonate + H+ + NADPH + O2 -> 9-HETE + H2O + NADP+  (cytosol)
   Genes: CYP3A43 or CYP2D6 or CYP3A5 or CYP2C18 or CYP2E1 or CYP2J2 or CYP1B1 or CYP2C9 or CYP2C8 or CYP1A1 or CYP1A2 or CYP4B1 or CYP2U1 or CYP3A4 or CYP3A7 or CYP2C19 or CYP2S1 or CYP4F11 or CYP4Z1 or CYP4F12 or CYP4F8 or CYP2B6 or CYP2F1 or CYP2A13 or CYP2A7 or CYP2A6

4. arachidonic acid:oxygen 1-oxidoreductase, EC 1.14.14.1, 1.14.15.3
   arachidonate + H+ + NADPH + O2 -> 20-HETE + H2O + NADP+  (cytosol)
   Genes: CYP3A43 or CYP2D6 or CYP3A5 or CYP2C18 or CYP2E1 or CYP2J2 or CYP1B1 or CYP2C9 or CYP2C8 or CYP1A1 or CYP1A2 or CYP4B1 or CYP2U1 or CYP3A4 or CYP3A7 or CYP2C19 or CYP2S1 or CYP4F11 or CYP4Z1 or CYP4F12 or CYP4F8 or CYP2B6 or CYP2F1 or CYP2A13 or CYP2A7 or CYP2A6 or CYP4A11

5. unspecific monooxygenase (arachidonate to 11-HETE), EC 1.14.14.1
   arachidonate + H+ + NADPH + O2 -> 11-HETE + H2O + NADP+  (cytosol)
   Genes: CYP3A43 or CYP2D6 or CYP3A5 or CYP2C18 or CYP2E1 or CYP2J2 or CYP1B1 or CYP2C9 or CYP2C8 or CYP1A1 or CYP1A2 or CYP4B1 or CYP2U1 or CYP3A4 or CYP3A7 or CYP2C19 or CYP2S1 or CYP4F11 or CYP4Z1 or CYP4F12 or CYP4F8 or CYP2B6 or CYP2F1 or CYP2A13 or CYP2A7 or CYP2A6

6. unspecific monooxygenase (arachidonate to 13-HETE), EC 1.14.14.1
   arachidonate + H+ + NADPH + O2 -> 13-HETE + H2O + NADP+  (cytosol)
   Genes: CYP3A43 or CYP2D6 or CYP3A5 or CYP2C18 or CYP2E1 or CYP2J2 or CYP1B1 or CYP2C9 or CYP2C8 or CYP1A1 or CYP1A2 or CYP4B1 or CYP2U1 or CYP3A4 or CYP3A7 or CYP2C19 or CYP2S1 or CYP4F11 or CYP4Z1 or CYP4F12 or CYP4F8 or CYP2B6 or CYP2F1 or CYP2A13 or CYP2A7 or CYP2A6

7. unspecific monooxygenase (arachidonate to 16(R)-HETE), EC 1.14.14.1
   arachidonate + H+ + NADPH + O2 -> 16(R)-HETE + H2O + NADP+  (cytosol)
   Genes: CYP3A43 or CYP2D6 or CYP3A5 or CYP2C18 or CYP2E1 or CYP2J2 or CYP1B1 or CYP2C9 or CYP2C8 or CYP1A1 or CYP1A2 or CYP4B1 or CYP2U1 or CYP3A4 or CYP3A7 or CYP2C19 or CYP2S1 or CYP4F11 or CYP4Z1 or CYP4F12 or CYP4F8 or CYP2B6 or CYP2F1 or CYP2A13 or CYP2A7 or CYP2A6

8. unspecific monooxygenase (arachidonate to 17-HETE), EC 1.14.14.1
   arachidonate + H+ + NADPH + O2 -> 17-HETE + H2O + NADP+  (cytosol)
   Genes: CYP3A43 or CYP2D6 or CYP3A5 or CYP2C18 or CYP2E1 or CYP2J2 or CYP1B1 or CYP2C9 or CYP2C8 or CYP1A1 or CYP1A2 or CYP4B1 or CYP2U1 or CYP3A4 or CYP3A7 or CYP2C19 or CYP2S1 or CYP4F11 or CYP4Z1 or CYP4F12 or CYP4F8 or CYP2B6 or CYP2F1 or CYP2A13 or CYP2A7 or CYP2A6

9. unspecific monooxygenase (arachidonate to 18-HETE), EC 1.14.14.1
   arachidonate + H+ + NADPH + O2 -> 18-HETE + H2O + NADP+  (cytosol)
   Genes: CYP3A43 or CYP2D6 or CYP3A5 or CYP2C18 or CYP2E1 or CYP2J2 or CYP1B1 or CYP2C9 or CYP2C8 or CYP1A1 or CYP1A2 or CYP4B1 or CYP2U1 or CYP3A4 or CYP3A7 or CYP2C19 or CYP2S1 or CYP4F11 or CYP4Z1 or CYP4F12 or CYP4F8 or CYP2B6 or CYP2F1 or CYP2A13 or CYP2A7 or CYP2A6

10. unspecific monooxygenase (arachidonate to 19(S)-HETE), EC 1.14.14.1
   arachidonate + H+ + NADPH + O2 -> 19(S)-HETE + H2O + NADP+  (cytosol)
   Genes: CYP3A43 or CYP2D6 or CYP3A5 or CYP2C18 or CYP2E1 or CYP2J2 or CYP1B1 or CYP2C9 or CYP2C8 or CYP1A1 or CYP1A2 or CYP4B1 or CYP2U1 or CYP3A4 or CYP3A7 or CYP2C19 or CYP2S1 or CYP4F11 or CYP4Z1 or CYP4F12 or CYP4F8 or CYP2B6 or CYP2F1 or CYP2A13 or CYP2A7 or CYP2A6

11. unspecific monooxygenase (arachidonate to 5,6-EET, NADPH), EC 1.14.14.1
   arachidonate + H+ + NADPH + O2 -> 5,6-EET + H2O + NADP+  (cytosol)
   Genes: CYP3A43 or CYP2D6 or CYP3A5 or CYP2C18 or CYP2E1 or CYP2J2 or CYP1B1 or CYP2C9 or CYP2C8 or CYP1A1 or CYP1A2 or CYP4B1 or CYP2U1 or CYP3A4 or CYP3A7 or CYP2C19 or CYP2S1 or CYP4F11 or CYP4Z1 or CYP4F12 or CYP4F8 or CYP2B6 or CYP2F1 or CYP2A13 or CYP2A7 or CYP2A6

12. 5,6-EET hydrolase, EC 3.3.2.9, 3.3.2.10
   5,6-EET + H2O -> 5,6-DHET  (cytosol)
   Genes: EPHX2 or EPHX1

13. unspecific monooxygenase (arachidonate to 5,6-EET, FADH2), EC 1.14.14.1
   arachidonate + FADH2 + O2 -> 5,6-EET + FAD + H2O  (cytosol)
   Genes: CYP3A43 or CYP2D6 or CYP3A5 or CYP2C18 or CYP2E1 or CYP2J2 or CYP1B1 or CYP2C9 or CYP2C8 or CYP1A1 or CYP1A2 or CYP4B1 or CYP2U1 or CYP3A4 or CYP3A7 or CYP2C19 or CYP2S1 or CYP4F11 or CYP4Z1 or CYP4F12 or CYP4F8 or CYP2B6 or CYP2F1 or CYP2A13 or CYP2A7 or CYP2A6
   Evidence: PMID 8651708

14. unspecific monooxygenase (arachidonate to 5,6-EET, FADH2), EC 1.14.14.1
   arachidonate + FADH2 + O2 -> 5,6-EET + FAD + H2O  (endoplasmic reticulum)
   Genes: CYP3A43 or CYP2D6 or CYP3A5 or CYP2C18 or CYP2E1 or CYP2J2 or CYP1B1 or CYP2C9 or CYP2C8 or CYP1A1 or CYP1A2 or CYP4B1 or CYP2U1 or CYP3A4 or CYP3A7 or CYP2C19 or CYP2S1 or CYP4F11 or CYP4Z1 or CYP4F12 or CYP4F8 or CYP2B6 or CYP2F1 or CYP2A13 or CYP2A7 or CYP2A6
   Evidence: PMID 8651708

15. unspecific monooxygenase (arachidonate to 8,9-EET, NADPH), EC 1.14.14.1
   arachidonate + H+ + NADPH + O2 -> 8,9-EET + H2O + NADP+  (cytosol)
   Genes: CYP3A43 or CYP2D6 or CYP3A5 or CYP2C18 or CYP2E1 or CYP2J2 or CYP1B1 or CYP2C9 or CYP2C8 or CYP1A1 or CYP1A2 or CYP4B1 or CYP2U1 or CYP3A4 or CYP3A7 or CYP2C19 or CYP2S1 or CYP4F11 or CYP4Z1 or CYP4F12 or CYP4F8 or CYP2B6 or CYP2F1 or CYP2A13 or CYP2A7 or CYP2A6

16. 8,9-EET hydrolase, EC 3.3.2.9, 3.3.2.10
   8,9-EET + H2O -> 8,9-DHET  (cytosol)
   Genes: EPHX2 or EPHX1

17. unspecific monooxygenase (arachidonate to 8,9-EET, FADH2), EC 1.14.14.1
   arachidonate + FADH2 + O2 -> 8,9-EET + FAD + H2O  (cytosol)
   Genes: CYP3A43 or CYP2D6 or CYP3A5 or CYP2C18 or CYP2E1 or CYP2J2 or CYP1B1 or CYP2C9 or CYP2C8 or CYP1A1 or CYP1A2 or CYP4B1 or CYP2U1 or CYP3A4 or CYP3A7 or CYP2C19 or CYP2S1 or CYP4F11 or CYP4Z1 or CYP4F12 or CYP4F8 or CYP2B6 or CYP2F1 or CYP2A13 or CYP2A7 or CYP2A6
   Evidence: PMID 8651708

18. unspecific monooxygenase (arachidonate to 8,9-EET, FADH2), EC 1.14.14.1
   arachidonate + FADH2 + O2 -> 8,9-EET + FAD + H2O  (endoplasmic reticulum)
   Genes: CYP3A43 or CYP2D6 or CYP3A5 or CYP2C18 or CYP2E1 or CYP2J2 or CYP1B1 or CYP2C9 or CYP2C8 or CYP1A1 or CYP1A2 or CYP4B1 or CYP2U1 or CYP3A4 or CYP3A7 or CYP2C19 or CYP2S1 or CYP4F11 or CYP4Z1 or CYP4F12 or CYP4F8 or CYP2B6 or CYP2F1 or CYP2A13 or CYP2A7 or CYP2A6
   Evidence: PMID 8651708

19. unspecific monooxygenase (arachidonate to 11,12-EET, NADPH), EC 1.14.14.1
   arachidonate + H+ + NADPH + O2 -> 11,12-EET + H2O + NADP+  (cytosol)
   Genes: CYP3A43 or CYP2D6 or CYP3A5 or CYP2C18 or CYP2E1 or CYP2J2 or CYP1B1 or CYP2C9 or CYP2C8 or CYP1A1 or CYP1A2 or CYP4B1 or CYP2U1 or CYP3A4 or CYP3A7 or CYP2C19 or CYP2S1 or CYP4F11 or CYP4Z1 or CYP4F12 or CYP4F8 or CYP2B6 or CYP2F1 or CYP2A13 or CYP2A7 or CYP2A6

20. 11,12-EET hydrolase, EC 3.3.2.9, 3.3.2.10
   11,12-EET + H2O -> 11,12-DHET  (cytosol)
   Genes: EPHX2 or EPHX1

21. 3-hydroxyacyl-CoA dehydrogenase (11,12-EET), EC 1.1.1.35, 1.3.3.6, 2.3.1.176, 2.3.1.16, 3.1.2.2, 4.2.1.17, 5.1.99.4, 6.2.1.-
   11,12-EET + ATP + CoA + 2 H2O + NAD+ + O2 -> 9,10-epoxy-(6Z,12Z)-octadecadienoic acid + acetyl-CoA + AMP + H2O2 + NADH + PPi  (cytosol)
   Genes: ACAA1 or HSD17B10 or HADHA or ACOX3 or ACOT7 or ACOT8 or ACOT2 or ECHS1 or SLC27A1 or HSD17B4 or BAAT or HADHB or HADH or SLC27A2 or SLC27A3 or AASDH or ACOX1 or ACSF2 or SLC27A4 or ACAA2 or ACSF3 or ACOT4 or ACOT1 or AMACR

22. 3-hydroxyacyl-CoA dehydrogenase (9,10-epoxy-(6Z,12Z)-octadecadienoic acid), EC 1.1.1.35, 1.3.3.6, 2.3.1.176, 2.3.1.16, 3.1.2.2, 4.2.1.17, 5.1.99.4, 6.2.1.-
   9,10-epoxy-(6Z,12Z)-octadecadienoic acid + ATP + CoA + 2 H2O + NAD+ + O2 -> 7,8-epoxy-(4Z,10Z)-hexadecadienoic acid + acetyl-CoA + AMP + 2 H+ + H2O2 + NADH + PPi  (cytosol)
   Genes: ACAA1 or HSD17B10 or HADHA or ACOX3 or ACOT7 or ACOT8 or ACOT2 or ECHS1 or SLC27A1 or HSD17B4 or BAAT or HADHB or HADH or SLC27A2 or SLC27A3 or AASDH or ACOX1 or ACSF2 or SLC27A4 or ACAA2 or ACSF3 or ACOT4 or ACOT1 or AMACR

23. 3-hydroxyacyl-CoA dehydrogenase (7,8-epoxy-(4Z,10Z)-hexadecadienoic acid), EC 1.1.1.35, 1.3.3.6, 2.3.1.176, 2.3.1.16, 3.1.2.2, 4.2.1.17, 5.1.99.4, 6.2.1.-
   7,8-epoxy-(4Z,10Z)-hexadecadienoic acid + ATP + CoA + 2 H2O + NAD+ + O2 -> 5,6-epoxy-(8Z)-tetradecenoic acid + acetyl-CoA + AMP + H2O2 + NADH + PPi  (cytosol)
   Genes: ACAA1 or HSD17B10 or HADHA or ACOX3 or ACOT7 or ACOT8 or ACOT2 or ECHS1 or SLC27A1 or HSD17B4 or BAAT or HADHB or HADH or SLC27A2 or SLC27A3 or AASDH or ACOX1 or ACSF2 or SLC27A4 or ACAA2 or ACSF3 or ACOT4 or ACOT1

24. unspecific monooxygenase (arachidonate to 11,12-EET, FADH2), EC 1.14.14.1
   arachidonate + FADH2 + O2 -> 11,12-EET + FAD + H2O  (cytosol)
   Genes: CYP3A43 or CYP2D6 or CYP3A5 or CYP2C18 or CYP2E1 or CYP2J2 or CYP1B1 or CYP2C9 or CYP2C8 or CYP1A1 or CYP1A2 or CYP4B1 or CYP2U1 or CYP3A4 or CYP3A7 or CYP2C19 or CYP2S1 or CYP4F11 or CYP4Z1 or CYP4F12 or CYP4F8 or CYP2B6 or CYP2F1 or CYP2A13 or CYP2A7 or CYP2A6
   Evidence: PMID 8651708

25. unspecific monooxygenase (arachidonate to 14,15-EET, NADPH), EC 1.14.14.1
   arachidonate + H+ + NADPH + O2 -> 14,15-EET + H2O + NADP+  (cytosol)
   Genes: CYP3A43 or CYP2D6 or CYP3A5 or CYP2C18 or CYP2E1 or CYP2J2 or CYP1B1 or CYP2C9 or CYP2C8 or CYP1A1 or CYP1A2 or CYP4B1 or CYP2U1 or CYP3A4 or CYP3A7 or CYP2C19 or CYP2S1 or CYP4F11 or CYP4Z1 or CYP4F12 or CYP4X1 or CYP4F8 or CYP2B6 or CYP2F1 or CYP2A13 or CYP2A7 or CYP2A6

26. 14,15-EET hydrolase, EC 3.3.2.9, 3.3.2.10
   14,15-EET + H2O -> 14,15-DHET  (cytosol)
   Genes: EPHX2 or EPHX1

27. 3-hydroxyacyl-CoA dehydrogenase (14,15-EET), EC 1.1.1.35, 1.3.3.6, 2.3.1.176, 2.3.1.16, 3.1.2.2, 4.2.1.17, 5.1.99.4, 6.2.1.-
   14,15-EET + ATP + CoA + 2 H2O + NAD+ + O2 -> 12,13-epoxy-(6Z,9Z)-octadecadienoic acid + acetyl-CoA + AMP + H2O2 + NADH + PPi  (cytosol)
   Genes: ACAA1 or HSD17B10 or HADHA or ACOX3 or ACOT7 or ACOT8 or ACOT2 or ECHS1 or SLC27A1 or HSD17B4 or BAAT or HADHB or HADH or SLC27A2 or SLC27A3 or AASDH or ACOX1 or ACSF2 or SLC27A4 or ACAA2 or ACSF3 or ACOT4 or ACOT1 or AMACR

28. 3-hydroxyacyl-CoA dehydrogenase (12,13-epoxy-(6Z,9Z)-octadecadienoic acid), EC 1.1.1.35, 1.3.3.6, 2.3.1.176, 2.3.1.16, 3.1.2.2, 4.2.1.17, 5.1.99.4, 6.2.1.-
   12,13-epoxy-(6Z,9Z)-octadecadienoic acid + ATP + CoA + 2 H2O + NAD+ + O2 -> 10,11-epoxy-(4Z,7Z)-hexadecadienoic acid + acetyl-CoA + AMP + 2 H+ + H2O2 + NADH + PPi  (cytosol)
   Genes: ACAA1 or HSD17B10 or HADHA or ACOX3 or ACOT7 or ACOT8 or ACOT2 or ECHS1 or SLC27A1 or HSD17B4 or BAAT or HADHB or HADH or SLC27A2 or SLC27A3 or AASDH or ACOX1 or ACSF2 or SLC27A4 or ACAA2 or ACSF3 or ACOT4 or ACOT1 or AMACR

29. 3-hydroxyacyl-CoA dehydrogenase (10,11-epoxy-(4Z,7Z)-hexadecadienoic acid), EC 1.1.1.35, 1.3.3.6, 2.3.1.176, 2.3.1.16, 3.1.2.2, 4.2.1.17, 5.1.99.4, 6.2.1.-
   10,11-epoxy-(4Z,7Z)-hexadecadienoic acid + ATP + CoA + 2 H2O + NAD+ + NADPH + O2 -> 8,9-epoxy-(5Z)-tetradecenoic acid + acetyl-CoA + AMP + H+ + H2O2 + NADH + NADP+ + PPi  (cytosol)
   Genes: ACAA1 or HSD17B10 or HADHA or ACOX3 or ACOT7 or ACOT8 or ACOT2 or ECHS1 or SLC27A1 or HSD17B4 or BAAT or HADHB or HADH or SLC27A2 or SLC27A3 or AASDH or ACOX1 or ACSF2 or SLC27A4 or ACAA2 or ACSF3 or ACOT4 or ACOT1 or AMACR

30. unspecific monooxygenase (arachidonate to 14,15-EET, FADH2), EC 1.14.14.1
   arachidonate + FADH2 + O2 -> 14,15-EET + FAD + H2O  (cytosol)
   Genes: CYP3A43 or CYP2D6 or CYP3A5 or CYP2C18 or CYP2E1 or CYP2J2 or CYP1B1 or CYP2C9 or CYP2C8 or CYP1A1 or CYP1A2 or CYP4B1 or CYP2U1 or CYP3A4 or CYP3A7 or CYP2C19 or CYP2S1 or CYP4F11 or CYP4Z1 or CYP4F12 or CYP4X1 or CYP4F8 or CYP2B6 or CYP2F1 or CYP2A13 or CYP2A7 or CYP2A6
   Evidence: PMID 8651708

31. unspecific monooxygenase (arachidonate to 14,15-EET, FADH2), EC 1.14.14.1
   arachidonate + FADH2 + O2 -> 14,15-EET + FAD + H2O  (endoplasmic reticulum)
   Genes: CYP3A43 or CYP2D6 or CYP3A5 or CYP2C18 or CYP2E1 or CYP2J2 or CYP1B1 or CYP2C9 or CYP2C8 or CYP1A1 or CYP1A2 or CYP4B1 or CYP2U1 or CYP3A4 or CYP3A7 or CYP2C19 or CYP2S1 or CYP4F11 or CYP4Z1 or CYP4F12 or CYP4X1 or CYP4F8 or CYP2B6 or CYP2F1 or CYP2A13 or CYP2A7 or CYP2A6
   Evidence: PMID 8651708

32. Arachidonate:oxygen 5-oxidoreductase, EC 1.13.11.34
   arachidonate + O2 -> 5(S)-HPETE  (cytosol)
   Genes: ALOX5
   Evidence: PMID 3118366, 3164719, 3006030

33. arachidonate:oxygen 5-oxidoreductase, EC 1.13.11.34
   5(S)-HPETE -> H2O + leukotriene A4  (cytosol)
   Genes: ALOX5
   Evidence: PMID 3164719, 3118366, 3006030

34. Glutathione: 5-HPETE oxidoreductase, EC 1.11.1.9
   5(S)-HPETE + 2 GSH -> 5(S)-HETE + GSSG + H2O  (cytosol)
   Genes: GPX7 or PRDX6 or GPX8 or GPX4 or GPX2 or GPX6 or GPX3 or GPX5 or GPX1

35. arachidonate 12-lipoxygenase, 12S type (5(S)-HETE), EC 1.13.11.31
   5(S)-HETE + 2 GSH + O2 -> 5,12-DiHETE + GSSG + H2O  (cytosol)
   Genes: ALOX12
   Evidence: PMID 1326548, 7929234

36. carbonyl reductase (NADPH) (5,12-DiHETE), EC 1.1.1.184
   5,12-DiHETE + NADP+ <-> 5-oxo-12-HETE + H+ + NADPH  (cytosol)
   Genes: DHRS4 or CBR1 or CBR3
   Evidence: PMID 7929234, 1326548

37. 5-oxo-12-HETE to 5-oxo-6-trans-LTB4 conversion
   5-oxo-12-HETE <-> 5-oxo-6-trans-LTB4  (cytosol)
   Evidence: PMID 1326548, 7929234

38. Carbonyl Reductase (NADPH), EC 1.1.1.184
   leukotriene B4 + NADP+ <-> 5-oxo-12-HETE + H+ + NADPH  (cytosol)
   Genes: CBR1 or CBR3
   Evidence: PMID 1326548, 7929234

39. leukotriene-B4 20-monooxygenase (5,12-DiHETE), EC 1.14.14.94
   5,12-DiHETE + H+ + NADPH + O2 -> 5,12,20-TriHETE + H2O + NADP+  (cytosol)
   Genes: CYP4F11 or CYP4F22 or CYP4F2 or CYP4F8 or CYP4F3
   Evidence: PMID 9837935, 2377602, 10224163

40. Glutathione: 15-HPETE oxidoreductase, EC 1.11.1.9
   15(S)-HETE + GSSG + H2O <-> 15(S)-HPETE + 2 GSH  (cytosol)
   Genes: GPX7 or PRDX6 or GPX8 or GPX4 or GPX2 or GPX6 or GPX3 or GPX5 or GPX1

41. unspecific monooxygenase (15(S)-HPETE), EC 1.14.14.1
   15(S)-HPETE <-> 15H-11,12-EETA  (cytosol)
   Genes: CYP3A43 or CYP2D6 or CYP3A5 or CYP2C18 or CYP2E1 or CYP2J2 or CYP1B1 or CYP2C9 or CYP2C8 or CYP1A1 or CYP1A2 or CYP4B1 or CYP2U1 or CYP3A4 or CYP3A7 or CYP2C19 or CYP2S1 or CYP4F11 or CYP4Z1 or CYP4F12 or CYP4F8 or CYP2B6 or CYP2F1 or CYP2A13 or CYP2A7 or CYP2A6

42. unspecific monooxygenase (11,12,15-THETA), EC 1.14.14.1
   11,12,15-THETA <-> 15H-11,12-EETA + H2O  (cytosol)
   Genes: CYP3A43 or CYP2D6 or CYP3A5 or CYP2C18 or CYP2E1 or CYP2J2 or CYP1B1 or CYP2C9 or CYP2C8 or CYP1A1 or CYP1A2 or CYP4B1 or CYP2U1 or CYP3A4 or CYP3A7 or CYP2C19 or CYP2S1 or CYP4F11 or CYP4Z1 or CYP4F12 or CYP4F8 or CYP2B6 or CYP2F1 or CYP2A13 or CYP2A7 or CYP2A6

43. unspecific monooxygenase (11h-14,15-EETA), EC 1.14.14.1
   11h-14,15-EETA <-> 15(S)-HPETE  (cytosol)
   Genes: CYP3A43 or CYP2D6 or CYP3A5 or CYP2C18 or CYP2E1 or CYP2J2 or CYP1B1 or CYP2C9 or CYP2C8 or CYP1A1 or CYP1A2 or CYP4B1 or CYP2U1 or CYP3A4 or CYP3A7 or CYP2C19 or CYP2S1 or CYP4F11 or CYP4Z1 or CYP4F12 or CYP4F8 or CYP2B6 or CYP2F1 or CYP2A13 or CYP2A7 or CYP2A6

44. arachidonate 12-lipoxygenase, 12S type (14,15-DiHETE), EC 1.13.11.31
   14,15-DiHETE <-> 15(S)-HPETE  (cytosol)
   Genes: ALOX12
   Evidence: PMID 10224163

45. arachidonate 5-lipoxygenase (15(S)-HPETE, O2), EC 1.13.11.34
   15(S)-HPETE + O2 -> 5,6-epoxytetraene + H2O2  (cytosol)
   Genes: ALOX5
   Evidence: PMID 9870464, 11323741

46. microsomal epoxide hydrolase (5,6-epoxytetraene to lipoxin B4), EC 3.3.2.9, 3.3.2.10
   5,6-epoxytetraene + H2O <-> lipoxin B4  (cytosol)
   Genes: EPHX2 or EPHX1
   Evidence: PMID 11323741, 9870464

47. microsomal epoxide hydrolase (5,6-epoxytetraene to lipoxin A4), EC 3.3.2.9, 3.3.2.10
   5,6-epoxytetraene + H2O <-> lipoxin A4  (cytosol)
   Genes: EPHX2 or EPHX1
   Evidence: PMID 9870464, 11323741

48. arachidonate 5-lipoxygenase (15(S)-HETE), EC 1.13.11.34
   15(S)-HETE + 2 GSH + O2 -> 5,15-DiHETE + GSSG + H2O  (cytosol)
   Genes: ALOX5
   Evidence: PMID 1326548, 7929234

49. arachidonate 12-lipoxygenase, 12S type (5-oxo-ETE), EC 1.13.11.31
   5-oxo-ETE + 2 GSH + O2 -> 5-oxo-12-HETE + GSSG + H2O  (cytosol)
   Genes: ALOX12
   Evidence: PMID 7929234, 1326548

50. arachidonate 12-lipoxygenase, 12S type (12(S)-HPETE), EC 1.13.11.31
   12(S)-HPETE + 2 GSH -> 12(S)-HETE + GSSG + H2O  (cytosol)
   Genes: ALOX12

51. 12(S)-HETE oxidation
   12(S)-HETE + NADP+ -> 12-oxoETE + H+ + NADPH  (cytosol)

52. leukotriene-B4 20-monooxygenase (12(S)-HETE), EC 1.14.14.94
   12(S)-HETE + H+ + NADPH + O2 -> 12,20-diHETE + H2O + NADP+  (cytosol)
   Genes: CYP4F11 or CYP4F22 or CYP4F2 or CYP4F8 or CYP4F3
   Evidence: PMID 3040745

53. 12(S)-HETE reduction, EC 1.3.1.-
   12(S)-HETE + H+ + NADH -> 12-hetre + NAD+  (cytosol)
   Genes: PTGR1 or HSD17B12 or TECRL

54. arachidonate 5-lipoxygenase (12(S)-HETE), EC 1.13.11.34
   12(S)-HETE + 2 GSH + O2 -> 5,12-DiHETE + GSSG + H2O  (cytosol)
   Genes: ALOX5
   Evidence: PMID 9837935, 2377602, 10224163

55. glutathione transferase (hepoxilin A3), EC 2.5.1.18
   GSH + hepoxilin A3 <-> hepoxilin A3-c  (cytosol)
   Genes: MGST1 or GSTO2 or GSTP1 or MGST2 or GSTZ1 or GSTT2B or GSTM1 or GSTM5 or GSTM3 or MGST3 or PTGES or GSTO1 or HPGDS or GSTM4 or GSTA4 or GSTA3 or GSTA5 or GSTK1 or GSTM2 or GSTA1 or GSTA2
   Evidence: PMID 9755286

56. arachidonate 12-lipoxygenase, 12S type (8(S)-HPETE), EC 1.13.11.31
   8(S)-HPETE + 2 GSH -> 8(S)-HETE + GSSG + H2O  (cytosol)
   Genes: ALOX12

57. leukotriene-B4 20-monooxygenase (5(S)-HETE), EC 1.14.14.94
   5(S)-HETE + H+ + NADPH + O2 -> 20-hydroxy-5S-HETE + H2O + NADP+  (cytosol)
   Genes: CYP4F11 or CYP4F22 or CYP4F2 or CYP4F8 or CYP4F3
   Evidence: PMID 7929234, 1326548

58. carbonyl reductase (NADPH) (5(S)-HETE), EC 1.1.1.184
   5(S)-HETE + NADP+ <-> 5-oxo-ETE + H+ + NADPH  (cytosol)
   Genes: DHRS4 or CBR1 or CBR3
   Evidence: PMID 1326548, 7929234

59. arachidonate:oxygen 15-oxidoreductase, EC 1.13.11.33
   arachidonate + O2 -> 15(S)-HPETE  (cytosol)
   Genes: ALOX15 or ALOX15B

60. arachidonate:oxygen 15-oxidoreductase, EC 1.13.11.33
   arachidonate + O2 -> 15(S)-HPETE  (nucleus)
   Genes: ALOX15 or ALOX15B

61. arachidonate 5-lipoxygenase (15(S)-HPETE, O2), EC 1.13.11.34
   15(S)-HPETE + O2 -> 5,6-epoxytetraene + H2O2  (nucleus)
   Genes: ALOX5
   Evidence: PMID 9870464, 11323741

62. microsomal epoxide hydrolase (5,6-epoxytetraene to lipoxin A4), EC 3.3.2.9, 3.3.2.10
   5,6-epoxytetraene + H2O <-> lipoxin A4  (nucleus)
   Genes: EPHX2 or EPHX1
   Evidence: PMID 9870464, 11323741

63. arachidonate:oxygen 15-oxidoreductase, EC 1.13.11.33
   arachidonate + O2 -> 15(S)-HPETE  (endoplasmic reticulum)
   Genes: ALOX15 or ALOX15B

64. arachidonate 5-lipoxygenase (15(S)-HPETE, O2), EC 1.13.11.34
   15(S)-HPETE + O2 -> 5,6-epoxytetraene + H2O2  (endoplasmic reticulum)
   Genes: ALOX5
   Evidence: PMID 9870464, 11323741

65. microsomal epoxide hydrolase (5,6-epoxytetraene to lipoxin B4), EC 3.3.2.9, 3.3.2.10
   5,6-epoxytetraene + H2O <-> lipoxin B4  (endoplasmic reticulum)
   Genes: EPHX2 or EPHX1
   Evidence: PMID 11323741, 9870464

66. microsomal epoxide hydrolase (5,6-epoxytetraene to lipoxin A4), EC 3.3.2.9, 3.3.2.10
   5,6-epoxytetraene + H2O <-> lipoxin A4  (endoplasmic reticulum)
   Genes: EPHX2 or EPHX1
   Evidence: PMID 9870464, 11323741

67. (15S)-15-Hydroxy-5,8,11-cis-13-trans-icosatetraenoate:NADP+ 15-oxidoreductase, EC 1.1.1.232
   15(S)-HETE + NADP+ -> 15-oxoETE + H+ + NADPH  (cytosol)

68. (15S)-15-Hydroxy-5,8,11-cis-13-trans-icosatetraenoate:NAD+ 15-oxidoreductase, EC 1.1.1.232
   15(S)-HETE + NAD+ -> 15-oxoETE + H+ + NADH  (cytosol)

69. unspecific monooxygenase (11,14,15-THETA), EC 1.14.14.1
   11,14,15-THETA <-> 11h-14,15-EETA + H2O  (cytosol)
   Genes: CYP3A43 or CYP2D6 or CYP3A5 or CYP2C18 or CYP2E1 or CYP2J2 or CYP1B1 or CYP2C9 or CYP2C8 or CYP1A1 or CYP1A2 or CYP4B1 or CYP2U1 or CYP3A4 or CYP3A7 or CYP2C19 or CYP2S1 or CYP4F11 or CYP4Z1 or CYP4F12 or CYP4F8 or CYP2B6 or CYP2F1 or CYP2A13 or CYP2A7 or CYP2A6

70. prostaglandin-endoperoxide synthase (arachidonate to 15(R)-HETE), EC 1.14.99.1
   arachidonate + H+ + NADPH + O2 -> 15(R)-HETE + H2O + NADP+  (cytosol)
   Genes: PTGS2 or PTGS1

71. arachidonate 5-lipoxygenase (15(R)-HETE), EC 1.13.11.34
   15(R)-HETE + O2 -> (5S,6S)-epoxy-(15R)-hydroxy-ETE + H2O  (cytosol)
   Genes: ALOX5
   Evidence: PMID 11323741, 9870464

72. microsomal epoxide hydrolase ((5S,6S)-epoxy-(15R)-hydroxy-ETE to 15-epi-lipoxin A4), EC 3.3.2.9, 3.3.2.10
   (5S,6S)-epoxy-(15R)-hydroxy-ETE + H2O <-> 15-epi-lipoxin A4  (cytosol)
   Genes: EPHX2 or EPHX1
   Evidence: PMID 11323741, 9870464

73. microsomal epoxide hydrolase ((5S,6S)-epoxy-(15R)-hydroxy-ETE to 15-epi-lipoxin B4), EC 3.3.2.9, 3.3.2.10
   (5S,6S)-epoxy-(15R)-hydroxy-ETE + H2O <-> 15-epi-lipoxin B4  (cytosol)
   Genes: EPHX2 or EPHX1
   Evidence: PMID 11323741, 9870464

74. prostaglandin-endoperoxide synthase (arachidonate to 15(R)-HETE), EC 1.14.99.1
   arachidonate + H+ + NADPH + O2 -> 15(R)-HETE + H2O + NADP+  (endoplasmic reticulum)
   Genes: PTGS2 or PTGS1

75. arachidonate 5-lipoxygenase (15(R)-HETE), EC 1.13.11.34
   15(R)-HETE + O2 -> (5S,6S)-epoxy-(15R)-hydroxy-ETE + H2O  (endoplasmic reticulum)
   Genes: ALOX5
   Evidence: PMID 11323741, 9870464

76. microsomal epoxide hydrolase ((5S,6S)-epoxy-(15R)-hydroxy-ETE to 15-epi-lipoxin A4), EC 3.3.2.9, 3.3.2.10
   (5S,6S)-epoxy-(15R)-hydroxy-ETE + H2O <-> 15-epi-lipoxin A4  (endoplasmic reticulum)
   Genes: EPHX2 or EPHX1
   Evidence: PMID 11323741, 9870464

77. microsomal epoxide hydrolase ((5S,6S)-epoxy-(15R)-hydroxy-ETE to 15-epi-lipoxin B4), EC 3.3.2.9, 3.3.2.10
   (5S,6S)-epoxy-(15R)-hydroxy-ETE + H2O <-> 15-epi-lipoxin B4  (endoplasmic reticulum)
   Genes: EPHX2 or EPHX1
   Evidence: PMID 11323741, 9870464

78. arachidonate:oxygen 12-oxidoreductase, EC 1.13.11.31
   arachidonate + O2 -> 12(S)-HPETE  (cytosol)
   Genes: ALOX12

79. 12-HPETE hydroxymutase, EC 5.4.4.-
   12(S)-HPETE <-> hepoxilin B3  (cytosol)

80. Hepoxilin B3 hydrolase
   H2O + hepoxilin B3 <-> trioxilin B3  (cytosol)

81. 12-HPETE hydroxymutase, EC 1.11.1.9
   12(S)-HPETE <-> hepoxilin A3  (cytosol)
   Genes: GPX7 or PRDX6 or GPX8 or GPX4 or GPX2 or GPX6 or GPX3 or GPX5 or GPX1
   Evidence: PMID 9837935, 3942774, 2377602, 10224163

82. microsomal epoxide hydrolase (hepoxilin A3), EC 3.3.2.9, 3.3.2.10
   H2O + hepoxilin A3 <-> trioxilin A3  (cytosol)
   Genes: EPHX2 or EPHX1
   Evidence: PMID 3942774

83. leukotriene-B4 20-monooxygenase (hepoxilin A3), EC 1.14.14.94
   H+ + hepoxilin A3 + NADPH + O2 -> 20-OH-hepoxilin A3 + H2O + NADP+  (cytosol)
   Genes: CYP4F11 or CYP4F22 or CYP4F2 or CYP4F8 or CYP4F3
   Evidence: PMID 9837935, 2377602, 10224163

84. arachidonate 12-lipoxygenase, 12S type (11,12-DiHETE), EC 5.4.4.-
   12(S)-HPETE -> 11,12-dihydroxy-(5E,7E,9E,14Z)-eicosatetraenoate  (cytosol)
   Genes: ALOX12

85. arachidonate:oxygen 12-oxidoreductase, EC 1.13.11.31
   arachidonate + O2 -> 12(S)-HPETE  (extracellular)
   Genes: ALOX12

86. 12-HPETE hydroxymutase, EC 1.11.1.9
   12(S)-HPETE <-> hepoxilin A3  (extracellular)
   Genes: GPX7 or PRDX6 or GPX8 or GPX4 or GPX2 or GPX6 or GPX3 or GPX5 or GPX1
   Evidence: PMID 9837935, 3942774, 2377602, 10224163

87. arachidonate:oxygen 12-oxidoreductase, EC 1.13.11.31
   arachidonate + O2 -> 12(S)-HPETE  (endoplasmic reticulum)
   Genes: ALOX12

88. arachidonate 12-lipoxygenase, 12S type (12(S)-HPETE), EC 1.13.11.31
   12(S)-HPETE + 2 GSH -> 12(S)-HETE + GSSG + H2O  (endoplasmic reticulum)
   Genes: ALOX12

89. leukotriene-B4 20-monooxygenase (12(S)-HETE), EC 1.14.14.94
   12(S)-HETE + H+ + NADPH + O2 -> 12,20-diHETE + H2O + NADP+  (endoplasmic reticulum)
   Genes: CYP4F11 or CYP4F22 or CYP4F2 or CYP4F8 or CYP4F3
   Evidence: PMID 3040745

90. 12-HPETE hydroxymutase, EC 1.11.1.9
   12(S)-HPETE <-> hepoxilin A3  (endoplasmic reticulum)
   Genes: GPX7 or PRDX6 or GPX8 or GPX4 or GPX2 or GPX6 or GPX3 or GPX5 or GPX1
   Evidence: PMID 9837935, 3942774, 2377602, 10224163

91. glutathione transferase (hepoxilin A3), EC 2.5.1.18
   GSH + hepoxilin A3 <-> hepoxilin A3-c  (endoplasmic reticulum)
   Genes: MGST1 or GSTO2 or GSTP1 or MGST2 or GSTZ1 or GSTT2B or GSTM1 or GSTM5 or GSTM3 or MGST3 or PTGES or GSTO1 or HPGDS or GSTM4 or GSTA4 or GSTA3 or GSTA5 or GSTK1 or GSTM2 or GSTA1 or GSTA2
   Evidence: PMID 9755286

92. microsomal epoxide hydrolase (hepoxilin A3), EC 3.3.2.9, 3.3.2.10
   H2O + hepoxilin A3 <-> trioxilin A3  (endoplasmic reticulum)
   Genes: EPHX2 or EPHX1
   Evidence: PMID 3942774

93. leukotriene-B4 20-monooxygenase (hepoxilin A3), EC 1.14.14.94
   H+ + hepoxilin A3 + NADPH + O2 -> 20-OH-hepoxilin A3 + H2O + NADP+  (endoplasmic reticulum)
   Genes: CYP4F11 or CYP4F22 or CYP4F2 or CYP4F8 or CYP4F3
   Evidence: PMID 9837935, 2377602, 10224163

94. Arachidonate:oxygen 8-oxidoreductase, EC 1.13.11.31
   arachidonate + O2 -> 8(S)-HPETE  (cytosol)
   Genes: ALOX12

95. Arachidonate: oxygen 11-oxidoreductase, EC 1.13.11.31
   arachidonate + O2 -> (11R)-HPETE  (cytosol)
   Genes: ALOX12

96. fatty acid amide hydrolase (arachidonate), EC 3.5.1.99
   arachidonate + glycerol + 5 H+ -> 2 H2O + noladin-ether  (cytosol)
   Genes: FAAH

97. palmitoyl-CoA hydrolase (arachidonyl-CoA), EC 3.1.2.2, 3.1.2.22
   arachidonoyl-CoA + H2O -> arachidonate + CoA + H+  (peroxisome)
   Genes: ACOT7 or ACOT2 or PPT1 or BAAT or ACOT4 or ACOT1 or PPT2 or EGFL8
   Evidence: PMID 10092594, 6151837

98. arachidonate:oxygen 15-oxidoreductase, EC 1.13.11.33
   arachidonate + O2 -> 15(S)-HPETE  (peroxisome)
   Genes: ALOX15 or ALOX15B

99. arachidonate 5-lipoxygenase (15(S)-HPETE, FAD), EC 1.13.11.34
   15(S)-HPETE + FAD -> 5,6-epoxytetraene + FADH2  (peroxisome)
   Genes: ALOX5
   Evidence: PMID 9870464, 11323741

100. microsomal epoxide hydrolase (5,6-epoxytetraene to lipoxin B4), EC 3.3.2.9, 3.3.2.10
   5,6-epoxytetraene + H2O <-> lipoxin B4  (peroxisome)
   Genes: EPHX2 or EPHX1
   Evidence: PMID 11323741, 9870464

101. microsomal epoxide hydrolase (5,6-epoxytetraene to lipoxin A4), EC 3.3.2.9, 3.3.2.10
   5,6-epoxytetraene + H2O <-> lipoxin A4  (peroxisome)
   Genes: EPHX2 or EPHX1
   Evidence: PMID 9870464, 11323741

102. prostaglandin-endoperoxide synthase (arachidonate to 15(R)-HETE), EC 1.14.99.1
   arachidonate + H+ + NADPH + O2 -> 15(R)-HETE + H2O + NADP+  (peroxisome)
   Genes: PTGS2 or PTGS1

103. arachidonate 5-lipoxygenase (15(R)-HETE), EC 1.13.11.34
   15(R)-HETE + O2 -> (5S,6S)-epoxy-(15R)-hydroxy-ETE + H2O  (peroxisome)
   Genes: ALOX5
   Evidence: PMID 11323741, 9870464

104. microsomal epoxide hydrolase ((5S,6S)-epoxy-(15R)-hydroxy-ETE to 15-epi-lipoxin A4), EC 3.3.2.9, 3.3.2.10
   (5S,6S)-epoxy-(15R)-hydroxy-ETE + H2O <-> 15-epi-lipoxin A4  (peroxisome)
   Genes: EPHX2 or EPHX1
   Evidence: PMID 11323741, 9870464

105. microsomal epoxide hydrolase ((5S,6S)-epoxy-(15R)-hydroxy-ETE to 15-epi-lipoxin B4), EC 3.3.2.9, 3.3.2.10
   (5S,6S)-epoxy-(15R)-hydroxy-ETE + H2O <-> 15-epi-lipoxin B4  (peroxisome)
   Genes: EPHX2 or EPHX1
   Evidence: PMID 11323741, 9870464

106. arachidonate:oxygen 12-oxidoreductase, EC 1.13.11.31
   arachidonate + O2 -> 12(S)-HPETE  (peroxisome)
   Genes: ALOX12

107. 12-HPETE hydroxymutase, EC 1.11.1.9
   12(S)-HPETE <-> hepoxilin A3  (peroxisome)
   Genes: GPX7 or PRDX6 or GPX8 or GPX4 or GPX2 or GPX6 or GPX3 or GPX5 or GPX1
   Evidence: PMID 9837935, 3942774, 2377602, 10224163

108. glutathione transferase (hepoxilin A3), EC 2.5.1.18
   GSH + hepoxilin A3 <-> hepoxilin A3-c  (peroxisome)
   Genes: MGST1 or GSTO2 or GSTP1 or MGST2 or GSTZ1 or GSTT2B or GSTM1 or GSTM5 or GSTM3 or MGST3 or PTGES or GSTO1 or HPGDS or GSTM4 or GSTA4 or GSTA3 or GSTA5 or GSTK1 or GSTM2 or GSTA1 or GSTA2
   Evidence: PMID 9755286

109. microsomal epoxide hydrolase (hepoxilin A3), EC 3.3.2.9, 3.3.2.10
   H2O + hepoxilin A3 <-> trioxilin A3  (peroxisome)
   Genes: EPHX2 or EPHX1
   Evidence: PMID 3942774

110. Arachidonate 5-Lipoxygenase, EC 1.13.11.34
   15(R)-HETE + O2 -> (5S,6S)-epoxy-(15R)-hydroxy-ETE + H2O  (nucleus)
   Genes: ALOX5
   Evidence: PMID 11323741, 9870464

111. Unspecific Monooxygenase, EC 1.14.14.1
   arachidonate + FADH2 + O2 -> 11,12-EET + FAD + H2O  (endoplasmic reticulum)
   Genes: CYP3A43 or CYP2D6 or CYP3A5 or CYP2C18 or CYP2E1 or CYP2J2 or CYP1B1 or CYP2C9 or CYP2C8 or CYP1A1 or CYP1A2 or CYP4B1 or CYP3A4 or CYP3A7 or CYP2S1 or CYP4F11 or CYP4Z1 or CYP4F12 or CYP4F8 or CYP2B6 or CYP2F1 or CYP2A13 or CYP2A7 or CYP2A6
   Evidence: PMID 8651708

112. Carbonyl Reductase (NADPH), EC 1.1.1.184
   leukotriene B4 + NADP+ <-> 5-oxo-12-HETE + H+ + NADPH  (peroxisome)
   Genes: DHRS4
   Evidence: PMID 1326548, 7929234

113. Carbonyl Reductase (NADPH), EC 1.1.1.184
   5(S)-HETE + NADP+ <-> 5-oxo-ETE + H+ + NADPH  (peroxisome)
   Genes: DHRS4
   Evidence: PMID 1326548, 7929234

114. Leukotriene-B4 20-Monooxygenase, EC 1.14.14.94
   H+ + leukotriene B4 + NADPH + O2 -> 5,12,20-TriHETE + H2O + NADP+  (cytosol)
   Evidence: PMID 10224163, 2377602, 9837935

115. Leukotriene-B4 20-Monooxygenase, EC 1.14.14.94
   H+ + leukotriene B4 + NADPH + O2 -> 5,12,20-TriHETE + H2O + NADP+  (endoplasmic reticulum)
   Genes: CYP4F22 or CYP4F2 or CYP4F3
   Evidence: PMID 10224163, 2377602, 9837935

116. Glutathione Peroxidase, EC 1.11.1.9
   12(S)-HPETE <-> hepoxilin A3  (mitochondria)
   Genes: GPX4 or GPX1
   Evidence: PMID 10224163, 2377602, 3942774, 9837935

117. Glutathione Transferase, EC 2.5.1.18
   GSH + hepoxilin A3 <-> hepoxilin A3-c  (mitochondria)
   Genes: MGST1 or GSTZ1 or GSTK1
   Evidence: PMID 9755286

118. Glutathione Peroxidase, EC 1.11.1.9
   12(S)-HPETE <-> hepoxilin A3  (nucleus)
   Genes: GPX4
   Evidence: PMID 10224163, 2377602, 3942774, 9837935

119. 15-oxoprostaglandin 13-reductase (15-oxo-PGE2), EC 1.3.1.48
   H+ + NADPH + 15-oxoprostaglandin E2 -> NADP+ + 13,14-dihydro-15-oxo-prostaglandin E2  (Golgi apparatus)
   Genes: PTGR3

120. 15-oxoprostaglandin 13-reductase (15-oxo-PGE2), EC 1.3.1.48
   H+ + NADPH + 15-oxoprostaglandin E2 -> NADP+ + 13,14-dihydro-15-oxo-prostaglandin E2  (nucleus)
   Genes: PTGR3

Subsystem: Arachidonic acid metabolism